Pathway: 3-deoxy-D-manno-octulosonate biosynthesis
Organism: Helicobacter pylori (strain Shi470)

Class: Carbohydrate biosynthesis

Sub-pathway: 3-deoxy-D-manno-octulosonate from D-ribulose 5-phosphate
Step 2 of 3: 2-dehydro-3-deoxyphosphooctonate aldolase, gene kdsA (HPSH_00015), UniProt B2UW07, EC 2.5.1.55
  D-arabinose 5-phosphate + phosphoenolpyruvate + H2O = 3-deoxy-alpha-D-manno-2-octulosonate-8-phosphate + phosphate [RHEA:14053]
  Location: Cytoplasm
  Evidence for the pathway: by sequence model
